SynGO synapse annotation of Clcn3
GO-CAM causal activity model. Organism: Rattus norvegicus.
Rationale: Wang et al performed biotinylation experiments in order to verify plasma membrane expression of ClC-3. Shortly, the authors use membrane impermeable NHS-biotin derivate in order to biotinylate plasma membrane proteins exposed to the extracellular surface of cultured rat hippocampal neurons (Fig. 5A). Furthermore, ClC-3 expression on the synaptic plasma membrane surface was examined by preparation of synaptic vesicle and membrane fractions from rat hippocampi followed by immunodetection of ClC-3 and plasma membrane and SV marker proteins (Fig. 5B). In addition, in a double immunogold labeling EM experiment on isolated plasma membrane fraction, PSD95 and ClC-3 surface expression was confirmed. In order to validate the postsynaptic expression of ClC-3, as determined biochemically and by EM, Wang et al perfomed immunofluorescene experiments on cultured rat hippocampal neurons and showed colocalization of the chloride channel with PSD95 and NMDAR (Fig. 6 A and B). Association of ClC-3 with postsynaptic membranes was confirmed biochemically by immunoprecipitation of PSD95 and ClC-3 and Western blot detection of postsynaptic and plasma membrane proteins (Fig. 6C). 6/2/2018 Pim - Based on the known transmembrane topology of the protein, the "integral component of ... membrane" term was chosen.. Experimental description: Neuronal Cultures We have previously used hippocampal neurons cultured from E17- P30 animals as a model of postnatal development (Marks et al., 2005; Marks et al., 2000). Briefly, isoflurane-anesthetized rats or mice were decapitated, the hippocampi removed, sectioned (400 mM), and incubated in oxygenated, pH-buffered saline. Surface Biotinylation Biotinylation of plasma membrane proteins having an extracellular domain was performed on cultures of hippocampal neurons from E18 Sprague-Dawley rats, using a water-soluble, membrane imper- meant, and thiol-cleavable biotin reagent, as described previously (Davis et al., 1998) with minor modifications. Isolation of Synaptosomal Membranes Synaptosomal membranes and synaptic vesicles were isolated as described elsewhere (Huttner et al., 1983; Thoidis et al., 1998; Wat- son et al., 1994) with minor modifications. All centrifugations were carried out at 4°C. Hippocampi freshly isolated from adult rats were homogenized in an ice-cold buffer containing sucrose (0.3 M), HEPES (10 mM), and protease inhibitor cocktail (1:500, Sigma) (pH 7.3).

Annotated activities:
1. activity of Clcn3 [PMID 17046694]
   occurs in: postsynaptic membrane (part of glutamatergic synapse (part of hippocampal formation)) [PMID 17046694]

Gene products: Clcn3